MNXR140486: reaction in the MetaNetX namespace

Reaction: NADH (MNXM10) + H(+) (MNXM1) + (5E)-3-oxo-dodec-5-enoyl-CoA (MNXM722950) = (3R)-hydroxy-5-trans-dodecenoyl-CoA (MNXM35969) + NAD(+) (MNXM8)
Mass and charge balanced.
Compounds:
- NADH (MNXM10; chebi:57945), C21H27N7O14P2, charge -2, SMILES NC(=O)C1=CN([C@@H]2O[C@H](COP(=O)([O-])OP(=O)([O-])OC[C@H]3O[C@@H](N4C=NC5=C4N=CN=C5N)[C@H](O)[C@@H]3O)[C@@H](O)[C@H]2O)C=CC1
- H(+) (MNXM1; mnx:PROTON), H, charge 1, SMILES [H+]
- (5E)-3-oxo-dodec-5-enoyl-CoA (MNXM722950; metacycM:CPD-15691), C33H50N7O18P3S, charge -4, SMILES CCCCCC/C=C/CC(=O)CC(=O)SCCNC(=O)CCNC(=O)[C@H](O)C(C)(C)COP(=O)([O-])OP(=O)([O-])OC[C@H]1O[C@@H](N2C=NC3=C2N=CN=C3N)[C@H](O)[C@@H]1OP(=O)([O-])[O-]
- (3R)-hydroxy-5-trans-dodecenoyl-CoA (MNXM35969; metacycM:CPD-15690), C33H52N7O18P3S, charge -4, SMILES CCCCCC/C=C/C[C@@H](O)CC(=O)SCCNC(=O)CCNC(=O)[C@H](O)C(C)(C)COP(=O)([O-])OP(=O)([O-])OC[C@H]1O[C@@H](N2C=NC3=C2N=CN=C3N)[C@H](O)[C@@H]1OP(=O)([O-])[O-]
- NAD(+) (MNXM8; chebi:57540), C21H26N7O14P2, charge -1, SMILES NC(=O)C1=CC=C[N+]([C@@H]2O[C@H](COP(=O)([O-])OP(=O)([O-])OC[C@H]3O[C@@H](N4C=NC5=C4N=CN=C5N)[C@H](O)[C@@H]3O)[C@@H](O)[C@H]2O)=C1
EC numbers: 1.1.1.M19

The same reaction in each source database:
- MetaCyc RXN-14802: (3R)-hydroxy-5-trans-dodecenoyl-CoA + NAD+ => (5E)-3-oxo-dodec-5-enoyl-CoA + NADH + H+
- ModelSEED rxn41075: NAD + (3R)-hydroxy-5-trans-dodecenoyl-CoA = NADH + H+ + (5E)-3-oxo-dodec-5-enoyl-CoA
